RHO (Homo sapiens): relations recorded in Comparative Toxicogenomics Database

RHO is affected by 17beta-estradiol [PMID 31614463, 32622090]; 2,2',4,4',5,5'-hexachlorobiphenyl [PMID 23146750]; 3,3',4,4',5-pentachlorobiphenyl [PMID 23146750]; Aflatoxin B2 alpha [PMID 30157460]; Alkannin [PMID 30924981]; Delta(9)-tetrahydrocannabinol [PMID 29691375]; Lactic Acid [PMID 30851411]; Resveratrol [PMID 23557933]; aflatoxin B1 [PMID 27153756]; benzo[a]pyrene [PMID 27901495]; benzo[e]pyrene [PMID 30157460]; bisphenol A [PMID 23146750, 33243503]; carcinogenic agent [PMID 22269147]; dexamethasone [PMID 30924981]; diethyl maleate [PMID 33545341]; fasudil [PMID 30088170, 30924981]; methapyrilene [PMID 30157460]; mutagen [PMID 22269147]; paraquat [PMID 30088170]; valproic acid [PMID 29154799].